Dimethylallyl diphosphate biosynthesis in Aliivibrio fischeri (strain ATCC 700601 / ES114) (Vibrio fischeri)

Class: Isoprenoid biosynthesis

Sub-pathway: dimethylallyl diphosphate from (2E)-4-hydroxy-3-methylbutenyl diphosphate
Step 1 of 1: 4-hydroxy-3-methylbut-2-enyl diphosphate reductase, gene ispH (VF_0470), UniProt Q5E7N1, EC 1.17.7.4
  isopentenyl diphosphate + 2 oxidized [2Fe-2S]-[ferredoxin] + H2O = (2E)-4-hydroxy-3-methylbut-2-enyl diphosphate + 2 reduced [2Fe-2S]-[ferredoxin] + 2 H(+) [RHEA:24488]
  dimethylallyl diphosphate + 2 oxidized [2Fe-2S]-[ferredoxin] + H2O = (2E)-4-hydroxy-3-methylbut-2-enyl diphosphate + 2 reduced [2Fe-2S]-[ferredoxin] + 2 H(+) [RHEA:24825]
  Cofactors: [4Fe-4S] cluster
  Function: Catalyzes the conversion of 1-hydroxy-2-methyl-2-(E)-butenyl 4-diphosphate (HMBPP) into a mixture of isopentenyl diphosphate (IPP) and dimethylallyl diphosphate (DMAPP). Acts in the terminal step of the DOXP/MEP pathway for isoprenoid precursor biosynthesis.
  Evidence for the pathway: by sequence model

Sub-pathway: dimethylallyl diphosphate from isopentenyl diphosphate
Step 1 of 1: Isopentenyl-diphosphate Delta-isomerase, gene idi (VF_0403), UniProt Q5E7U8, EC 5.3.3.2
  isopentenyl diphosphate = dimethylallyl diphosphate [RHEA:23284]
  Cofactors: Mg(2+), Mn(2+)
  Location: Cytoplasm
  Evidence for the pathway: by sequence model
